Ortholog: [histone H3]-N6,N6-dimethyl-L-lysine4 FAD-dependent demethylase
KEGG ortholog K11450
Symbol: KDM1A, AOF2, LSD1
EC: 1.14.99.66

## Pathways
* Thermogenesis (map04714)

## Diseases
* Bilateral macronodular adrenal hyperplasia (H02049)
* Cleft palate, psychomotor retardation, and distinctive facial features (H02381)

## Functional classification
* KEGG Orthology (KO) > Brite Hierarchies > Protein families: genetic information processing > Chromosome and associated proteins
* Enzymes > 1. Oxidoreductases > 1.14  Acting on paired donors, with incorporation or reduction of molecular oxygen > 1.14.99  Miscellaneous > 1.14.99.66  [histone H3]-N6,N6-dimethyl-L-lysine4 FAD-dependent demethylase
* Chromosome and associated proteins > Eukaryotic type > Histone modification proteins > HDAC complexes > BRAF-HDAC complex
* Chromosome and associated proteins > Eukaryotic type > Histone modification proteins > HDAC complexes > REST complex
* Chromosome and associated proteins > Eukaryotic type > Histone modification proteins > Histone demethylases

## Genes in model organisms
* Homo sapiens (human): KDM1A
* Mus musculus (house mouse): Kdm1a
* Drosophila melanogaster (fruit fly): Su(var)3-3
* Caenorhabditis elegans (nematode): lsd-1, spr-5
* Rattus norvegicus (rat): Kdm1a
* Danio rerio (zebrafish): kdm1a

## Cross-references
* GO: 0034648

## References
* Huang J et al. p53 is regulated by the lysine demethylase LSD1. Nature 449:105-8 (2007) doi:10.1038/nature06092
* Zibetti C et al. Alternative splicing of the histone demethylase LSD1/KDM1 contributes to the modulation of neurite morphogenesis in the mammalian nervous system. J Neurosci 30:2521-32 (2010) doi:10.1523/JNEUROSCI.5500-09.2010
